Actin polymerization disrupts ovarian Hippo signaling and promotes nuclear YAP actions to increase downstream CCN growth factors and apoptosis inhibitors involvement in POI, PCOS, follicle reserve, and infertility
Intraovarian Control of Early Folliculogenesis. Aaron J. W. Hsueh, et al. Endocr Rev. 2015 Feb;36(1):1-24. PMC4309737, Figure 3

Actin polymerization disrupts ovarian Hippo signaling and promotes nuclear YAP actions to increase downstream CCN growth factors and apoptosis inhibitors involvement in POI, PCOS, follicle reserve, and infertility. The Hippo serine/threonine kinase signaling cascade is conserved from flies to mammals to restrict tissue growth. Mammalian MST1 and MST2 are orthologous to the fly Hpo (Hippo) gene. MST1/2, acting in concert with Sav1, phosphorylates downstream LATS1/2 to suppress YAP and TAZ actions by phosphorylating YAP and TAZ, leading to the degradation of phospho-YAP/TAZ after binding to cytoplasmic 14–3-3 proteins. Ovarian fragmentation induces actin polymerization (conversion of G-actin to F-actin) and disruption of the Hippo signaling pathway, leading to decreases in YAP phosphorylation and increased nuclear levels of YAP (). Nuclear YAP interacts with cotranscriptional factors TEAD1/2/3/4 to stimulate the expression of downstream CCN growth factors and BIRC apoptosis inhibitors, leading to cell proliferation. Genomic and genetic studies underscore the important roles of the ovarian Hippo signaling pathway. DIAPH genes are important for actin polymerization. Disruption of DIAPH2 has been found in a familiar case of POI (), whereas this gene is also important for ovarian reserve in a genome-wide association study (). Likewise, DIAPH3 has been implicated in regulating ovarian reserve in a genome-wide association study (). For Hippo pathway genes, LATS1 deletion in mice leads to infertility and ovarian tumorigenesis (), whereas LATS1 regulates the activity of FOXL2 (), a gene defective in some POI patients. Genome-wide association studies also implicate the Hippo effector gene YAP in PCO patients (), whereas overexpression of YAP was found in ovarian surface epithelium (OSE) tumors (). For downstream genes, conditional deletion of CCN2 in granulosa cells leads to subfertility (), whereas gene copy changes for the BIRC1 apoptosis inhibitor gene is associated with POI in patients ().

Automatic matches of the figure's words to Homo sapiens gene names (unchecked): DIAPH2, DIAPH3, SAV1, MST1, LATS1, LATS2, FOXL2, CCN2, TEAD1, TEAD2, TEAD4, TEAD3
